Linoleoyl-CoA (cpd01398) in ModelSEED biochemistry

formula C39H62N7O17P3S, charge -4, mass 1026.0; SMILES CCCCC/C=C\C/C=C\CCCCCCCC(=O)SCCNC(=O)CCNC(=O)[C@H](O)C(C)(C)COP(=O)([O-])OP(=O)([O-])OC[C@H]1O[C@@H](n2cnc3c(N)ncnc32)[C@H](O)[C@@H]1OP(=O)([O-])[O-]; InChIKey YECLLIMZHNYFCK-RRNJGNTNSA-J

Synonyms: (9Z,12Z)-Octadecadienoyl-CoA; (9Z,12Z)-octadeca-9,12-dienoyl-CoA; (9Z,12Z)-octadecadienoyl-CoA; 18:2(n-6); 3'-phosphonatoadenosine 5'-{3-[(3R)-3-hydroxy-2,2-dimethyl-4-({3-[(2-{[(9Z,12Z)-octadeca-9,12-dienoyl]sulfanyl}ethyl)amino]-3-oxopropyl}amino)-4-oxobutyl] diphosphate}; cis,cis-octadeca-9,12-dienoyl-CoA

KEGG C02050; MetaCyc CPD-18; ChEBI 57383; BiGG lnlccoa

Formed in:
- O2 + cis-octadec-9-enoyl-coa + Donor-H2 <=> 2 H2O + Linoleoyl-CoA + Acceptor (rxn25694, EC 1.14.19.6)
- ATP + CoA + Linoleate <=> PPi + AMP + Linoleoyl-CoA (rxn25762, EC 6.2.1.3)
- Linoleoyl-CoA [inside] <=> Linoleoyl-CoA [outside] (rxn32669)
- O2 + 2 H+ + cis-octadec-9-enoyl-coa + 2 FERROCYTOCHROME-B5 <=> 2 H2O + Linoleoyl-CoA + 2 FERRICYTOCHROME-B5 (rxn45103, EC 1.14.19.6)
- O2 + 2 H+ + Oleoyl-CoA + 2 Fe(II)-[cytochrome b5] <=> 2 H2O + Linoleoyl-CoA + 2 Fe(III)-[cytochrome b5] (rxn49713)
- O2 + 2 H+ + Oleoyl-CoA + Donor-H2 <=> 2 H2O + Linoleoyl-CoA + Sulfur-Acceptors (rxn50557)
- FADH2 + (2E,9Z,12Z)-octadecatrienoyl-CoA => FAD + Linoleoyl-CoA (rxn51268)
- ATP [inside] + CoA [inside] + H+ [outside] + Linoleate [outside] <=> PPi [inside] + AMP [inside] + H+ [inside] + Linoleoyl-CoA [inside] (rxn53215)
Consumed in:
- O2 + Linoleoyl-CoA + AH2 <=> 2 H2O + gamma-Linolenoyl-CoA + A (rxn06492, EC 1.14.19.3)
- H2O + Linoleoyl-CoA => CoA + H+ + Linoleate (rxn11712, EC 3.1.2.-, 3.1.2.2)
- O2 + Linoleoyl-CoA + Donor-H2 <=> 2 H2O + gamma-Linolenoyl-CoA + Acceptor (rxn17121, EC 1.14.19.3)
- 2 NADPH + 3 H+ + Malonyl-CoA + Linoleoyl-CoA => H2O + 2 NADP + CoA + CO2 + (11Z,14Z)-Icosadienoyl-CoA (rxn22043, EC 2.3.1.119)
- H+ + Linoleoyl-CoA + RH <=> CoA + Linoleoyl-groups (rxn43233)
- O2 + 2 H+ + Linoleoyl-CoA + 2 FERROCYTOCHROME-B5 <=> 2 H2O + gamma-Linolenoyl-CoA + 2 FERRICYTOCHROME-B5 (rxn43659)
- H+ + Malonyl-CoA + Linoleoyl-CoA <=> CoA + CO2 + (11Z,14Z)-3-oxoicosa-11,14-dienoyl-CoA (rxn45259)
- O2 + Linoleoyl-CoA + Reduced flavin <=> H2O + H+ + Flavin + 18-hydroxylinoleoyl-CoA (rxn46849)
- O2 + 2 H+ + Linoleoyl-CoA + 2 FERROCYTOCHROME-B5 <=> 2 H2O + alpha-Linolenoyl-CoA + 2 FERRICYTOCHROME-B5 (rxn48490)
- Linoleoyl-CoA + 1-16:0-2-lysophosphatidylinositol <=> CoA + 1-16:0-2-18:2-phosphatidylinositol (rxn50437)
- Linoleoyl-CoA + 1-acyl-sn-glycero-3-phosphoglycerol (n-C16:0) <=> CoA + 1-hexadecanoyl-2-(9Z,12Z-octadecadienoyl)-sn-glycero-3-phospho-(1'-sn-glycerol) (rxn50440)
- Linoleoyl-CoA + 1-Palmitoylglycerol 3-phosphate <=> CoA + 1-16:0-2-18:2-phosphatidate (rxn50442)
- Linoleoyl-CoA + 1-Palmitoylglycerophosphocholine <=> CoA + 1-16:0-2-18:2-phosphatidylcholine (rxn50453)
- Linoleoyl-CoA + 1-16:0-lysoPE <=> CoA + 1-16:0-2-18:2-phosphatidylethanolamine (rxn50458)
- 2 NADPH + 2 H+ + Linoleoyl-CoA <=> 2 NADP + CoA + (9Z,12Z)-octadecadien-1-ol (rxn50500)
- O2 + 2 H+ + Linoleoyl-CoA + Donor-H2 <=> 2 H2O + alpha-Linolenoyl-CoA + Sulfur-Acceptors (rxn50564)
- 1-Acyl-sn-glycerol 3-phosphate + Linoleoyl-CoA <=> CoA + 1-(9Z-octadecenoyl)-2-(9Z, 12Z-octadecadienoyl)-sn-glycero-3-phosphate (rxn50621)
- Glycerol-3-phosphate + Linoleoyl-CoA <=> CoA + 1-(9Z,12Z)-octadecadienoyl-sn-glycero-3-phosphate (rxn50629)
- Linoleoyl-CoA + 1-(9Z-octadecenoyl)-sn-glycero-3-phospho-L-serine <=> CoA + 1-(9Z-octadecenoyl)-2-(9Z,12Z-octadecadienoyl)-sn-glycero-3-phosphoserine (rxn50640)
- Linoleoyl-CoA + 1-Oleoylglycerophosphocholine <=> CoA + 1-(9Z-octadecenoyl)-2-(9Z,12Z-octadecadienoyl)-sn-glycero-3-phosphocholine (rxn50644)
- 1-Acyl-sn-glycerol 3-phosphate + Linoleoyl-CoA <=> CoA + a 1-acyl-2-(9Z,12Z)-octadecadienoyl-sn-glycero-3-phosphate (rxn50653)
- Linoleoyl-CoA + 1-(9Z-octadecenoyl)-sn-glycero-3-phosphoethanolamine <=> CoA + 1-(9Z-octadecenoyl)-2-(9Z,12Z-octadecadienoyl)-sn-glycero-3-phosphoethanolamine (rxn50666)
- Linoleoyl-CoA + 1-hexadecanoyl-sn-glycero-3-phospho-L-serine <=> CoA + 1-16:0-2-18:2-phosphatidylserine (rxn50673)
- Linoleoyl-CoA + a 1-acyl-sn-glycero-3-phosphocholine <=> CoA + 1-Acyl-2-linoleoyl-sn-glycero-3-phosphocholine (rxn50676)
- Linoleoyl-CoA + a 1-acyl-sn-glycero-3-phospho-L-serine <=> CoA + 1-acyl-2-(9Z,12Z-octadecadienoyl)-sn-glycero-3-phospho-L-serine (rxn50677)
- Linoleoyl-CoA + a 1-acyl-sn-glycero-3-phosphoethanolamine <=> CoA + 1-acyl-2-(9Z,12Z)-octadecadienoyl-sn-glycero-3-phosphoethanolamine (rxn50680)
- Linoleoyl-CoA + 1'-[1,2-diacyl-sn-glycero-3-phospho],3'-[1-acyl-sn-glycero-3-phospho]-glycerol <=> CoA + 1'-[1,2-diacyl-sn-glycero-3-phospho],3'-[1-acyl,2-(9Z,12Z)-octadecadienoyl-sn-glycero-3-phospho]-glycerol (rxn50699)
- Linoleoyl-CoA + 1',3'-bis-[1-acyl-sn-glycero-3-phospho]-glycerol <=> CoA + 1'-[1-acyl-2-(9Z,12Z)-octadecadienoyl-sn-glycero-3-phospho],3'-[1-acyl,2-hydroxy-sn-glycero-3-phospho]-glycerol (rxn50702)
- Linoleoyl-CoA + 2-mono-C18:1 <=> CoA + 1-(9Z,12Z)-octadecadienoyl-2-(9Z)-octadecenoyl-sn-glycerol (rxn50756)
- Linoleoyl-CoA + 1-O-hexadecyl-2-acetyl-sn-glycerol <=> CoA + 1-O-hexadecyl-2-acetyl-3-(9Z,12Z)-octadecadienoyl-sn-glycerol (rxn51296)
- Linoleoyl-CoA + 1,2-diolein <=> CoA + 1,2-di-(9Z-octadecenoyl)-3-(9Z,12Z-octadecadienoyl)-sn-glycerol (rxn51304)
- Cholesterol + Linoleoyl-CoA <=> CoA + Cholesteryl linoleate (rxn51606)
- Linoleoyl-CoA + 1'-[1,2-di-(9Z,12Z-octadecadienoyl)-sn-glycero-3-phospho]-3'-[1-(9Z,12Z-octadecadienoyl)-sn-glycero-3-phospho]-glycerol <=> CoA + 1',3'-bis-[1,2-di-(9Z,12Z-octadecadienoyl)-sn-glycero-3-phospho]-glycerol (rxn51770)
- O2 + Linoleoyl-CoA + reduced [NADPH--hemoprotein reductase] <=> H2O + H+ + 18-hydroxylinoleoyl-CoA + oxidized [NADPH--hemoprotein reductase] (rxn52017)
- O2 + 2 H+ + Linoleoyl-CoA + 2 Fe(II)-[cytochrome b5] <=> 2 H2O + gamma-Linolenoyl-CoA + 2 Fe(III)-[cytochrome b5] (rxn52409)
- H+ + Linoleoyl-CoA + oxidized [electron-transfer flavoprotein] <=> Reduced electron-transferring flavoprotein + (2E,9Z,12Z)-octadecatrienoyl-CoA (rxn52570)
- Linoleoyl-CoA + 1-octadecanoyl-sn-glycerol 3-phosphate <=> CoA + 1-18:0-2-18:2-phosphatidate (rxn53867)
- Glycerophosphocholine + Linoleoyl-CoA <=> CoA + (9Z,12Z-octadecadienoyl)-sn-glycero-3-phosphocholine (rxn54035)
- Linoleoyl-CoA + 1-(10Z-heptadecenoyl)-sn-glycero-3-phosphoethanolamine <=> CoA + 1-(10Z-heptadecenoyl)-2-(9Z,12Z-octadecadienoyl)-sn-glycero-3-phosphoethanolamine (rxn55635)
- Glycine + Linoleoyl-CoA <=> CoA + H+ + N-(9Z,12Z-octadecadienoyl)-glycine (rxn55643)
- O2 + 2 H+ + Linoleoyl-CoA + 2 Fe(II)-[cytochrome b5] <=> 2 H2O + alpha-Linolenoyl-CoA + 2 Fe(III)-[cytochrome b5] (rxn56005)
- H2O + Linoleoyl-CoA => Adenosine 3-5-bisphosphate + 2 H+ + S-(9Z,12Z-octadecadienoyl)-4'-phosphopantetheine (rxn56339)